small nucleolar RNA SNORA32
KEGG ortholog K26337
Symbol: SNORA32, ACA32

Genes in model organisms
Homo sapiens (human): 124900266, 124900472, SNORA32
Mus musculus (house mouse): Gm23451, Gm22358
Rattus norvegicus (rat): Snora32, 120094469, 120094470, 120095737, 120100382, 120100383, 120100384, 120100385
